Type: protein
Organism: Homo sapiens

Curated causal relations that act on it:
NR5A2 (Nuclear receptor subfamily 5 group A member 2) increases the expression of [this protein] by transcriptional regulation (indirect).
  Evidence (PMID 11564608; Homo sapiens, NCI-H295R cell): The ability of LRH-1 to enhance transcription of the gene encoding human 11 beta- hydroxylase (hCYP11B1) was then examined using the H295R adrenal cell line. LRH-1 co-transfection with hCYP11B1 luciferase promoter constructs caused a 25-fold induction of luciferase activity. Furthermore, co-transfection of a hCYP11B1 reporter construct containing a mutation in the SF-1 binding cis-element abolished the stimulatory effect of both SF-1 and LRH-1. Electrophoretic mobility shift assay (EMSA) demonstrated that LRH-1 could bind to the SF-1 response element. Taken together, our data suggested that LRH-1 is expressed in the adrenal, and can substitute for SF-1 to enhance transcription of genes encoding certain of the steroid-metabolizing enzymes.

metyrapone (chemical) down-regulates the activity of [this protein] by chemical inhibition.
  Evidence (PMID 21129965; in vitro): In an effort to develop and evaluate new classes of compounds as CYP inhibitors, we based our investigations on the structure of the well-known CYP inhibitor Metyrapone 2, which has been used for the treatment of hypercortisolism and Cushing'ssyndrome for several decades.

Regulated entity: CYP11B1
Identifier: P15538
Protein name: Cytochrome P450 11B1, mitochondrial